thromboxane A3 (cpd48106) in ModelSEED biochemistry

formula C20H29O5, charge -1, mass 349.446; SMILES CC/C=C\C[C@H](O)/C=C/[C@H]1O[C@H]2C[C@H](O2)[C@@H]1C/C=C\CCCC(=O)[O-]; InChIKey NMZKLLJQNNTBRJ-OIXZZONUSA-M

Synonyms: (Z)-7-[(1S,3R,4S,5S)-3-[(1E,3S,5Z)-3-hydroxyocta-1,5-dienyl]-2,6-dioxabicyclo[3.1.1]heptan-4-yl]hept-5-enoate; TXA3

MetaCyc CPD-24537

Formed in:
- prostaglandin H3 <=> thromboxane A3 (rxn60394)
Consumed in:
- H2O + thromboxane A3 <=> thromboxane B3 (rxn57685)